Pathway: protein lipoylation via exogenous pathway
Organism: Escherichia coli O139:H28 (strain E24377A / ETEC)

Class: Protein modification

Sub-pathway: protein N(6)-(lipoyl)lysine from lipoate
Step 1 of 2: Lipoate-protein ligase A, gene lplA (EcE24377A_4985), UniProt A7ZVS8, EC 6.3.1.20
  L-lysyl-[lipoyl-carrier protein] + (R)-lipoate + ATP = N(6)-[(R)-lipoyl]-L-lysyl-[lipoyl-carrier protein] + AMP + diphosphate + H(+) [RHEA:49288]
  Location: Cytoplasm
  Evidence for the pathway: by sequence model
Step 2 of 2: Lipoate-protein ligase A, gene lplA (EcE24377A_4985), UniProt A7ZVS8, EC 6.3.1.20
  L-lysyl-[lipoyl-carrier protein] + (R)-lipoate + ATP = N(6)-[(R)-lipoyl]-L-lysyl-[lipoyl-carrier protein] + AMP + diphosphate + H(+) [RHEA:49288]
  Location: Cytoplasm
  Evidence for the pathway: by sequence model
